Protoheme biosynthesis in Campylobacter fetus subsp. fetus (strain 82-40)

Class: Porphyrin-containing compound metabolism

Sub-pathway: protoheme from protoporphyrin-IX
Step 1 of 1: Ferrochelatase, gene hemH (CFF8240_0703), UniProt A0RNU4, EC 4.98.1.1
  heme b + 2 H(+) = protoporphyrin IX + Fe(2+) [RHEA:22584]
  Location: Cytoplasm
  Evidence for the pathway: by sequence model
